Lipe (Hormone-sensitive lipase, P15304), Rattus norvegicus

Lipid metabolism enzyme curated in SwissLipids (SLP:000000320). Curated reactions: 5.

1. H2O + (9Z-octadecenoyl)-cholesterol => H+ + cholesterol + (9Z)-octadecenoate (RHEA:33876)
2. all-trans-retinyl palmitate + H2O => hexadecanoate + H+ + all-trans-retinol (RHEA:13934)
3. 1,2-dioleoylglycerol + H2O => 2-(9Z)-octadecenoylglycerol + (9Z)-octadecenoate + H+ (RHEA:38660)
4. 1-(9Z)-octadecenoylglycerol + H2O => H+ + glycerol + (9Z)-octadecenoate (RHEA:38488)
5. 1,2,3-tri-(9Z-octadecenoyl)-glycerol + H2O => 1,2-di-(9Z-octadecenoyl)-glycerol + (9Z)-octadecenoate + H(+) (RHEA:38381)